Category: Cell Junctions;Plasma membrane
Organism: Homo sapiens
Source: HPA subcellular, main location

Members (49):
- ABCC5, ABI1, AFDN, AGER, ARHGAP21, ARVCF, CCDC107, CD34, CDH1, CDH3, CDH6, CGN, CLCA2, CLDN2, COBL, CTNNA1, CXADR, DSC3, ELMO3, EPB41, EPB41L3, EPHA2, ERBIN, FAM209A, FRS2, GIPC1, GPR143, IL13RA2, IQGAP1, ITGB4, JUP, LRRC9, LSR, NHSL2, NHSL3, NUMB, OCLN, PAK4, PARD3, PCDH7, POPDC1, SCRIB, SHROOM2, SLC16A1, SRC, TBC1D24, TCAF2, TJP2, TM4SF5